# The G-protein-coupled receptor (GPCR) Family (TC 9.A.14) (part 1 of 4)

Transporter Classification Database family. Class 9: Incompletely Characterized Transport Systems; subclass 9.A: Recognized transporters of unknown biochemical mechanism. Superfamily: Transporter-Opsin-G protein-coupled receptor (TOG) Superfamily. 217 transport systems.

9.A.14.1.1  Long wave-sensitive opsin (red cone photoreceptor pigment). Phosphorylated on Thr and Ser in the C-terminal region. Defects cause color blindness (protanopia). Catalyzes phospholipid flipping (Menon et al., 2011).
  Example: Opsin of Homo sapiens (P04000) [Animals]
  Substrates: phospholipid
  Protein: OPN1LW (P04000) - Long-wave-sensitive opsin 1 - Homo sapiens (Human) - 7 TMS - Membrane / Multi-pass membrane protein
  PMIDs: 2937147, 15772651, 3303660, 1557123, 8213841, 8666378, 12051694
  Pfam: PF00001

9.A.14.1.2  Rhodopsin. Photoreceptor required for image-forming vision at low light intensity. Light-induced isomerization of 11-cis to all-trans retinal triggers a conformational change leading to G-protein activation and release of all-trans retinal. The tetraspanning peripherin-2 (TC# 8.A.40.1.2) links rhodopsin to a cyclic nucleotide-dependent channel (TC# 1.A.1.5.3) in the outer segments of rod photoreceptors. The G266D retinitis pigmentosa mutation in TMS4 of rhodopsin abolishes binding of peripherin-2 and prevents association with the CNGA1/CNGB1a subunits present in the complex (Becirovic et al. 2014). A channel through opsin, responsible for the passage of retinal from and to its central site where it forms a Schiff's base with a lysine in TMS7 has been proposed (Hildebrand et al. 2009). Blankenship et al. 2015 presented the 2.3-A resolution structure of native source rhodopsin stabilized in a conformation competent for G protein binding. An extensive water-mediated hydrogen bond network linking the chromophore binding site to the site of G protein binding was observed, providing connections to conserved motifs essential for GPCR activation. Both Opsin and Rhodopsin serve as phospholipid flippases (scramblases) and thus have been implicated in photoreceptor disc membrane homeostasis (Menon et al. 2011; Goren et al. 2014; Ernst and Menon 2015Wang et al. 2018). One particular conformation of rhodopsin is an open channel connecting the ligand binding site with the membrane and the intradiscal lumen of rod outer segments. Sufficient in size, the passageway permits the exchange of hydrophobic ligands such as retinal (Mattle et al. 2018). G protein-coupled receptors such as rhodopsin interact with hydrophobic ligands that probably enter their binding pockets through transmembrane pores (Tian et al. 2022).
  Example: Rhodopsin of Homo sapiens (P08100) [Animals]
  Substrates: hydron, all-trans-retinal
  Protein: RHO (P08100) - Rhodopsin - Homo sapiens (Human) - 7 TMS - Membrane / Multi-pass membrane protein
  Structures: 4ZWJ, 5DGY, 5W0P, 6CMO
  PMIDs: 6589631, 17974005, 15489334, 8566799, 8401533, 2239971, 2137202, 2215617, 1985460, 1897520, 1840561, 1862076, 1833777, 1302614, 1391967, 8317502, 8353500, 8358437, 8088850, 8076945, 7981701, 7987326, 7987331, 8081400, 8045708, 7987385, 7633434, 7846071, 8554077, 9452035, 9888392, 19934218, 19960070
  Pfam: PF00001, PF10413

9.A.14.1.3  Melatonin receptor type 1A, or MT1 (MR) of 350 aas and 7 TMSs. Although the MT1 and 5-HT receptors have similar endogenous ligands, and agomelatine acts on both receptors, the receptors differ markedly in the structure and composition of their ligand pockets; in MT1, access to the ligand pocket is tightly sealed from solvent by extracellular loop 2, leaving only a narrow channel between transmembrane helices IV and V that connects it to the lipid bilayer (Stauch et al. 2019). The binding site is extremely compact, and ligands interact with MT1 mainly by strong aromatic stacking with Phe179 and auxiliary hydrogen bonds with Asn162 and Gln181. Free-energy simulations support a lipophilic binding route for melatonin receptors (Elisi et al. 2021). Blockage of MRs abolishes its antiarrhythmic effect and slows ventricular conduction in rat hearts (Durkina et al. 2023).
  Example: Melatonin receptor type 1A of Homo sapiens (P48039) [Animals]
  Protein: MTNR1A (P48039) - Melatonin receptor type 1A - Homo sapiens (Human) - 7 TMS - Cell membrane / Multi-pass membrane protein
  Structures: 6ME2, 6ME3, 6ME4, 6ME5, 6PS8
  PMIDs: 7946354, 10471411, 15489334
  Pfam: PF00001

9.A.14.1.4  Thyrotropin-releasing hormone receptor
  Example: Thyrotropin-releasing hormone receptor of Homo sapiens (P34981) [Animals]
  Protein: TRHR (P34981) - Thyrotropin-releasing hormone receptor - Homo sapiens (Human) - 7 TMS - Cell membrane / Multi-pass membrane protein
  PMIDs: 8395824, 8396925, 8243797, 7918619, 8703031, 15489334, 9886052, 8770906
  Pfam: PF00001

9.A.14.1.5  Follicle-stimulating hormone receptor of 695 aas with 7 C-terminal TMSs and one N-terminal TMS. Melatonin reverses bisphenol A-induced toxicity in granulosa cells by restoring FSHR and connexin 43 expression (Lin et al. 2025).
  Example: Follicle-stimulating hormone receptor of Homo sapiens (P23945) [Animals]
  Protein: FSHR (P23945) - Follicle-stimulating hormone receptor - Homo sapiens (Human) - 7 TMS - Cell membrane / Multi-pass membrane protein
  Structures: 1XWD, 4AY9, 4MQW
  PMIDs: 1709010, 1322283, 1301382, 14702039, 15815621, 15489334, 1359889, 7926278, 7916967, 8747461, 15662415, 7553856, 9100567, 8636335, 9851774, 9769327, 10551778, 10391209, 12059813, 11889179, 12571157, 12915623, 12930927, 12930928, 15080154, 16278261, 17721928
  Pfam: PF00001, PF12369, PF01462

9.A.14.1.6  The ghrelin receptor, a peptide-activated (Growth hormone secretagogue) class A GPCR, GHS-R or GH-releasing peptide receptor (Mary et al., 2012). Intestinal dysmotility is associated with decreased ghrelin and vimentin expression and loss of intestinal cells of Cajal (Sukhotnik et al. 2021).
  Example: Ghrelin receptor of Homo sapiens (Q92847) [Animals]
  Protein: GHSR (Q92847) - Growth hormone secretagogue receptor type 1 - Homo sapiens (Human) - 7 TMS - Cell membrane / Multi-pass membrane protein
  Structures: 6KO5
  PMIDs: 8688086, 11356716, 15489334, 11322507, 10604470, 16511605
  Pfam: PF00001

9.A.14.1.7  Photoreceptor melanopsin implicated in non-image formation in response to light.
  Example: Melanopsin of Xenopus laevis [Animals]
  Protein: opn4b (O57422) - Melanopsin-B - Xenopus laevis (African clawed frog) - 7 TMS - Membrane / Multi-pass membrane protein

9.A.14.1.8  Photoreceptor melanopsin that regulates circadian rhythms (Melyan et al. 2005).
  Example: Melanopsin of Homo sapiens [Animals]
  Protein: OPN4 (Q9UHM6) - Melanopsin - Homo sapiens (Human) - 7 TMS - Cell membrane / Multi-pass membrane protein

9.A.14.1.9  Rhadbomeric opsin of the clam worm.
  Example: Rhabdomeric opsin of Platynereesis dumerilii [Animals]
  Substrates: lipid
  Protein: Q8T359 - Rhabdomeric opsin - Platynereis dumerilii (Dumeril's clam worm) - 7 TMS

9.A.14.1.10  Opsin of the green sea urchin
  Example: Opsin of Strongylocentrotus droebachiensis [Animals]
  Substrates: phospholipid
  Protein: Q0ZPT9 - Opsin - Strongylocentrotus droebachiensis (Green sea urchin) - 7 TMS

9.A.14.1.11  G-protein coupled receptor 161, Gpr161 of 529 aas. Key negative regulator of Shh signaling and the sonic hedgehog pathway via cAMP signaling. Shh signalling promotes the processing of GLI3 into GLI3R during neural tube development (Mukhopadhyay et al. 2013).
  Example: Gpr161 of Homo sapiens [Animals]
  Protein: GPR161 (Q8N6U8) - G protein-coupled receptor 161 - Homo sapiens (Human) - 7 TMS - Cell projection / Multi-pass membrane protein

9.A.14.1.12  Rhodopsin of 359 aas and 7 TMSs, Rho or Zfo2. Light activated retinal release has been studied (Morrow and Chang 2015).
  Example: Zfo2 of Danio rerio (Zebrafish) (Brachydanio rerio) [Animals]
  Substrates: hydron
  Protein: rho (P35359) - Rhodopsin - Danio rerio (Zebrafish) (Brachydanio rerio) - 7 TMS

9.A.14.1.13  Neurotensin receptor (β group of peptide-activated G-protein receptors) of 426 aas and 7 TMSs. Receptor for the neuromedin-U and neuromedin-S neuropeptides (Raddatz et al. 2000; Krumm and Grisshammer 2015).
  Example: Nmur1 of Homo sapiens
  Protein: NMUR1 (Q9HB89) - Neuromedin-U receptor 1 - Homo sapiens (Human) - 7 TMS

9.A.14.1.14  Neurotensin receptor type 1, Ntr1, of 418 aas and 7 TMSs. G-protein coupled receptor for the tridecapeptide neurotensin (NTS). Signaling is effected via G proteins that activate a phosphatidylinositol-calcium second messenger system. Signaling leads to the activation of downstream MAP kinases and protects cells against apoptosis (Da Costa et al. 2013).
  Example: Ntr1 of Homo sapiens
  Protein: NTSR1 (P30989) - Neurotensin receptor type 1 - Homo sapiens (Human) - 7 TMS - Cell membrane / Multi-pass membrane protein
  Structures: 2LYW, 6OS9, 6OSA, 6PWC, 6UP7

9.A.14.1.15  Zinc receptor, GPR39 of 453 aas and 7 TMSs. It localizes mainly to the sperm tail. Zn2+ at micromolar concentrations stimulates sperm hyperactivated motility, which is mediated by a cascade involving GPR39-adenylyl cyclase (AC)-cyclic AMP (cAMP)-protein kinase A-tyrosine kinase Src (Src)-epidermal growth factor receptor and phospholipase (Allouche-Fitoussi et al. 2018).
  Example: GPR39 of Homo sapiens
  Protein: GPR39 (O43194) - G protein-coupled receptor 39 - Homo sapiens (Human) - 7 TMS - Cell membrane / Multi-pass membrane protein

9.A.14.1.16  G-protein coupled receptor, GRL101-like protein of 340 aas and 7 TMSs.
  Example: GPCR of Trichoplax sp. H2
  Protein: RDD36749 - RDD36749.1 G-protein coupled receptor GRL101-like protein - Trichoplax sp. H2 - 7 TMS

9.A.14.1.17  Bovine rhodopsin of 348 aas and 7 TMSs. It is the photoreceptor required for image-forming vision at low light intensity. Also required for photoreceptor cell viability after birth. Light-induced isomerization of 11-cis to all-trans retinal triggers a conformational change that activates signaling via G-proteins (Singhal et al. 2016; Deupi et al. 2012). The x-ray structure has been determined at high resolution, and the folding and oligomerization (Okada and Palczewski 2001; Brown and Ernst 2017). This protein is 93% identical to the human ortholog (TC# 9.A.14.1.2).
  Example: Rhodopsin of Bos tauris
  Substrates: proton, phospholipid
  Protein: RHO (P02699) - Rhodopsin - Bos taurus (Bovine) - 7 TMS - Membrane / Multi-pass membrane protein
  Structures: 1EDS, 1EDV, 1EDW, 1EDX, 1F88, 1FDF, 1GZM, 1HZX, 1JFP, 1L9H, 1LN6, 1NZS, 1U19, 1VQX, 2G87, 2HPY, 2I35, 2I36, 2I37, 2J4Y, 2PED, 2X72, 3C9L, 3C9M, 3CAP, 3DQB, 3OAX, 3PQR, 3PXO, 4A4M, 4BEY, 4BEZ, 4J4Q, 4PXF, 4X1H, 5DYS, 5EN0, 5TE3, 5TE5, 5WKT, 6FK6, 6FK7, 6FK8, 6FK9, 6FKA, 6FKB, 6FKC, 6FKD, 6FUF, 6NWE, 6OFJ, 6OY9, 6OYA, 6PEL, 6PGS, 6PH7, 6QNO

9.A.14.1.18  RH1 rhodopsin of 310 aas and 7 TMSs. This deep sea species dwells at depths of 1 - 2 km and has 38 rhodopsins, all similar in sequence, but different so that each one absorbs only an overlapping limited range of wavelengths (Musilova et al. 2019). This way they can detect biologically produced light in an ecosystem where no light from the sun penetrates (Pennisi 2019).
  Example: Rhodopsin of Diretmus argenteus (Silver spinyfin)
  Protein: T1T879 - Brain super conserved receptor - Diretmus argenteus (Silver spinyfin) - 7 TMS

9.A.14.1.19  Relaxin receptor 1, RXFP1, of 757 aas and 7 C-terminal TMSs. It is a receptor for relaxins. The activity of this receptor is mediated by G proteins leading to stimulation of adenylate cyclase and an increase of cAMP. Binding of the ligand may also activate a tyrosine kinase pathway that inhibits the activity of a phosphodiesterase that degrades cAMP. H3 relaxin-mediates anti-inflammatory protection (Liu et al. 2020).
  Example: RXFP1 of Homo sapiens
  Protein: RXFP1 (Q9HBX9) - Relaxin receptor 1 - Homo sapiens (Human) - 7 TMS - Cell membrane / Multi-pass membrane protein

9.A.14.1.20  Neurotensin receptor-2, NTR2 or NTR3, of 410 aas and 7 TMSs. Sortilin/NTSR3 (membrane-bound and soluble (extracellular) forms) are involved in many pathophysiological processes from cancer development to cardiovascular diseases, Alzheimer's disease, diabetes, and major depression (Mazella 2022).
  Example: NTR2 of Homo sapiens
  Protein: NTSR2 (O95665) - Neurotensin receptor type 2 - Homo sapiens (Human) - 7 TMS - Cell membrane / Multi-pass membrane protein

9.A.14.1.21  Thirotropin receptor, isoform 1 precursor, of 764 aas with 7 TMSs in the C-terminal half of the protein. Also called the TSH receptor (TSHR). It is the receptor for the thyroid-stimulating hormone (TSH) or thyrotropin (Costagliola et al. 2002). It also acts as a receptor for the heterodimeric glycoprotein hormone (GPHA2:GPHB5) or thyrostimulin (Nakabayashi et al. 2002). The activity of this receptor is mediated by G proteins which activate adenylate cyclase (Costagliola et al. 2002). There are functional water channels within the TSH receptor that are activated 2-fold by TSH binding (Latif et al. 2023). TSHR-mediated disease risk can be modified by variants at the TSHR locus both inside and outside the coding region, and by altered TSHR-signaling and dietary iodine, supporting the need for personalized treatment strategies (Makkonen et al. 2024).
  Example: TSHR of Homo sapiens
  Substrates: water
  Protein: TSHR (P16473) - Thyrotropin receptor - Homo sapiens (Human) - 7 TMS - Cell membrane / Multi-pass membrane protein

9.A.14.2.1  Sphingosine 1-phosphate receptor, Edg1, Edg-1, CHEDG1 or S1PR1. The 3-d structure in known (Hanson et al., 2012). The activation mechanism has been proposed (Caliman et al. 2017). It plays an important role in cell migration, probably via its role in the reorganization of the actin cytoskeleton and the formation of lamellipodia in response to stimuli that increase the activity of the sphingosine kinase, SPHK1. It is also required for normal chemotaxis toward sphingosine 1-phosphate. Finally it is involved in responses to oxidized 1-palmitoyl-2-arachidonoyl-sn-glycero-3-phosphocholine by pulmonary endothelial cells (Singleton et al. 2009; Hanson et al. 2012). It is a biomarker for endometriosis (EM), a common gynecological disorder that often leads to irregular menstruation and infertility (Jiang et al. 2022).
  Example: Edg-1 of Homo sapiens (P21453) [Animals]
  Protein: S1PR1 (P21453) - Sphingosine 1-phosphate receptor 1 - Homo sapiens (Human) - 7 TMS - Cell membrane / Multi-pass membrane protein
  Structures: 3V2W, 3V2Y
  PMIDs: 2160972, 9409733, 10982820, 14702039, 16710414, 15489334, 8626678, 9488656, 10383399, 11583630, 11230698
  Pfam: PF00001

9.A.14.2.2  Cannabinoid receptor 1, CB1 or CB-R, of 472 aas and 7 TMSs. The endocannabinoid system is widely present in the retina where it can modulate neurotransmitter release and ion channel activity (Bouchard et al. 2016). Endogenous endocannabinoids such as anandamide and 2-arachidonoyl glycerol (2AG) bind to the receptor and influence many processes including feeding, learning, memory, pain, emotions, sleep and dreams (Murillo-Rodriguez et al. 2017). Membrane lipids are integral parts of transmembrane allosteric sites in GPCRs as has been established with the cannabinoid CB1 receptor bound to a negative allosteric modulator, ORG27569, and analogs (Obi and Natesan 2022). All-atom molecular dynamics simulations have indicated the involvement of a conserved polar signaling channel in the activation mechanism of the type I cannabinoid receptor (Sarkar et al. 2023). In earlier studies of the mu-opioid and beta(2)-adrenergic receptors (MOP and beta(2)AR, respectively) these authors found that the orthosteric binding pockets and the intracellular surfaces of these receptors are connected through a channel of highly conserved polar amino acids whose dynamic motions are in high correlation in the agonist- and G protein-bound active states. This suggested that, in addition to consecutive conformational transitions, a shift of macroscopic polarization takes place in the transmembrane domain, which is furnished by the rearrangement of polar species through their concerted movements. Sarkar et al. 2023 examined the CB1 receptor signaling complexes utilizing microsecond scale, all-atom molecular dynamics (MD) simulations in order to see if the previous assumptions could be applied to the CB1 receptor. In addition to the identification of the previously proposed general features of the activation mechanism, several specific properties of CB1 were indicated that could be associated with the signaling profile of this receptor (Sarkar et al. 2023).
  Example: Cannabinoid receptor 1 of Homo sapiens (P21554) [Animals]
  Protein: CNR1 (P21554) - Cannabinoid receptor 1 - Homo sapiens (Human) - 7 TMS - Cell membrane / Multi-pass membrane protein
  Structures: 1LVQ, 1LVR, 2B0Y, 2KOE, 2MZ2, 2MZ3, 2MZA, 5TGZ, 5U09, 5XR8, 5XRA, 6KPG, 6KQI, 6N4B
  PMIDs: 2263478, 1718258, 7876112, 15620723, 14702039, 14574404, 15489334, 17895407, 21895628, 12237474
  Pfam: PF00001

9.A.14.2.3  Melanocortin receptor 4, MC4R, of 332 aas and 7 TMSs. At least 4% of childhood obesity is due to mutations in the hypothalamic MC4R which is important in the regulation of feeding behavior and body weight. MC4R activates the Galphaq/phospholipase C signaling pathway, resulting in alterations of cytoplasmic calcium in immortalized hypothalamic (GT1-1)neurons. Thus, upon agonist binding, MC4R mediates increases in intracellular calcium through the Galphaq-protein/phospholipase C dependent signaling pathway (Newman et al. 2006). MC4R binds to two neuropeptides, α-melanocyte-stimulating hormone [αMSH] and agouti-related protein [AgRP] which exert opposing effects on downstream responses. The 3-D structure of MC4R complexed with the cyclic peptide antogonist, SHU9119, revealed a Ca2+-binding site that influences downstream signaling (Chaturvedi and Shukla 2020). Israeli et al. 2021 presented the cryo-EM structure of the human MC4R-Gs signaling complex bound to the agonist setmelanotide, a cyclic peptide recently approved for the treatment of obesity. The work reveals the mechanism of MC4R activation, highlighting a molecular switch that initiates satiation signaling. Calcium (Ca2+) is required for agonist, but not antagonist, efficacy (Israeli et al. 2021). MC4R and TMEM18 (TC# 9.B.228) transcript abundances in sperm were positively correlated with the spermatozoa oxidative status (Correia et al. 2022).
  Example: MC4R of Homo sapiens (P32245) [Animals]
  Protein: MC4R (P32245) - Melanocortin receptor 4 - Homo sapiens (Human) - 7 TMS - Cell membrane / Multi-pass membrane protein
  Structures: 6W25
  PMIDs: 8392067, 7854347, 14702039, 15489334, 19737927, 10199800, 11443223, 11487744, 12588803, 14671178, 12646665, 14764818, 15486053
  Pfam: PF00001

9.A.14.2.4  ACTH-specific receptor, MC2R, in the melanocortin receptor family that includes MC1R - MC5R which recognize different melanocortin peptides. Domains responsible for specific membrane transport and lignad specificity in MC2R have been identified (Fridmanis et al. 2010). MC accessory protein (MRAP) facilitates MC2 receptor trafficking and allows properly localized receptor to bind ACTH and consequently signal (Sebag and Hinkle 2009).
  Example: MC2R of Homo sapiens [Animals]
  Protein: MC2R (Q01718) - Adrenocorticotropic hormone receptor - Homo sapiens (Human) - 7 TMS - Cell membrane / Multi-pass membrane protein

9.A.14.2.5  Lysophosphosphatidic acid (LPA) receptor, Edg4, of 351 aas and 7 TMSs. Mediates fibroblast chemotaxis (Ren et al. 2014), and forms a coplex with CFTR (3.A.1.202.1) (Zhang et al. 2017).
  Example: Edg4 of Homo sapiens
  Protein: LPAR2 (Q9HBW0) - Lysophosphatidic acid receptor 2 - Homo sapiens (Human) - 7 TMS - Cell surface
  Structures: 4P0C

9.A.14.2.6  Cannabinoid receptor 2, CNR2. The endocannabinoid system is widely present in the retina where it can modulate neurotransmitter release and ion channel activity (Bouchard et al. 2016). Endogenous endocannabinoids such as anandamide and 2-arachidonoyl glycerol (2AG) bind to the receptor and influence many processes including feeding, learning, memory, pain, emotions, sleep and dreams (Murillo-Rodriguez et al. 2017). It plays a vital role in regulation of immune response, inflammation, pain, and other metabolic processes. Its 3-d structure has been studied by NMR (Yeliseev and Gawrisch 2017). EPR studies revealed that higher mobility was observed in the center of internal loop 3, and a structural change occurs between agonist vs. inverse agonist-bound CB2 in the extracellular tip of transmembrane helix 6 (Yeliseev et al. 2021).
  Example: CNR2 of Homo sapiens
  Protein: CNR2 (P34972) - Cannabinoid receptor 2 - Homo sapiens (Human) - 7 TMS - Cell membrane / Multi-pass membrane protein
  Structures: 2KI9, 5ZTY, 6KPC, 6KPF, 6PT0

9.A.14.2.7  G-protein coupled receptor, GPR3 or ACCA, of 330 aas and 7 TMSs. It is an orphan receptor with constitutive G(s) signaling activity that activates cyclic AMP. It has a potential role in modulating a number of brain functions, including behavioral responses to stress, amyloid-beta peptide generation in neurons and neurite outgrowth. It maintains meiotic arrest in oocytes. It is the most cold-induced G-coupled receptor in both brown and beige thermogenic adipose tissues. It has high basal Gs-coupled activity in the absence of an exogenous ligand (Sveidahl Johansen et al. 2021). It mimicks the cold induction of Gpr3 triggered cAMP production, activates the thermogenic response and counteracts meetabolic disease. A disease-associated genetic variant of GPR3 in patient-derived adiposctes revealed that GPR3 acts as a regulator of human thermogenic adipose tissue (Sveidahl Johansen et al. 2021).
  Example: GPR3 of Homo sapiens
  Protein: GPR3 (P46089) - G protein-coupled receptor 3 - Homo sapiens (Human) - 7 TMS - Cell membrane / Multi-pass membrane protein

9.A.14.3.1  Tyramine/octopamine receptor. Inhibited by amitraz metabolites (Casida and Durkin 2013).
  Example: Tyramine/octopamine receptor of Schistosoma mansoni (G4VI72) [Animals]
  Protein: Smp_134460 (G4VI72) - Tyramine/octopamine receptor - Schistosoma mansoni (Blood fluke) - 7 TMS
  PMIDs: 19606141
  Pfam: PF00001

9.A.14.3.2  The muscarinic acetylcholine G-protein-coupled receptor (Jo et al., 2010). Endothelial-dependent muscarinic receptor signaling acts largely through TRPV4 sparklet-mediated stimulation of IK (1.A.1.16.2) and SK (1.A.1.16.1) channels to promote vasodilation. There are five muscarinic receptor subtypes (M1R to M5R), which, despite sharing a high degree of sequence identity in the transmembrane region, couple to different heterotrimeric G proteins to transmit signals. M1R, M3R, and M5R couple to the Gq/ 11 family, whereas M2R and M4R couple to the Gi/ o family. Maeda et al. 2019 presented and compared the cryo-electron microscopy structures of M1R in complex with G11 and M2R in complex with GoA. The M1R-G11 complex exhibits distinct features, including an extended transmembrane helix 5 and carboxyl-terminal receptor tail that interacts with the G protein. Detailed analysis provides a framework for understanding the molecular determinants of G-protein coupling selectivity (Maeda et al. 2019). The affinity of the seven-transmembrane muscarinic acetylcholine receptors for their agonists is modulated by membrane depolarization. Possibly this characteristic. Experiments measuring acetylcholine binding to muscarinic receptors in brain synaptoneurosomes suggest that gating of the voltage-dependent sodium channel (VDSC) acts as the voltage sensor, generating activation of Go-proteins in response to membrane depolarization, and this modulates the affinity of muscarinic receptors for their cholinergic agonists (Cohen-Armon 2023).
  Example: The muscarinic acetylcholine receptor (7TMSs; rhodopsin superfamily) of Mus musculus (P12657) [Animals]
  Protein: Chrm1 (P12657) - Muscarinic acetylcholine receptor M1 - Mus musculus (Mouse) - 7 TMS - Cell membrane / Multi-pass membrane protein
  Structures: 5cxv
  PMIDs: 2848036, 16141072
  Pfam: PF00001

9.A.14.3.3  Tryamine receptor isoform A
  Example: Tyramine receptor of Drosophila melanogaster (E1JI27) [Animals]
  Protein: Oct-TyrR (E1JI27) - Tyramine receptor, isoform B - Drosophila melanogaster (Fruit fly) - 7 TMS
  PMIDs: 10731132, 12537572, 12537573, 12537574
  Pfam: PF00001

9.A.14.3.4  Adenosine receptor A1 of 326 aas and 7 TMSs. The ADORA1 mutation linked to early-onset Parkinson's disease alters adenosine A(1)-A(2A) receptor heteromer formation and function. Possibly, a hyperglutamatergic state secondary to increased constitutive activity and sensitivity to adenosine of A(2A)R not forming heteromers with A(1)R represent a main pathogenetic mechanism of the early onset Parkenson's Disease (EOPD) associated with the G279(7.44)S ADORA1 mutation (Sarasola et al. 2022).
  Example: Adenosine receptor A1 of Homo sapiens (P30542) [Animals]
  Protein: ADORA1 (P30542) - Adenosine receptor A1 - Homo sapiens (Human) - 7 TMS - Cell membrane / Multi-pass membrane protein
  Structures: 5N2S, 5UEN, 6D9H
  PMIDs: 1530647, 1339301, 8300646, 14702039, 16710414, 15489334, 16959974
  Pfam: PF00001

9.A.14.3.5  β-2 adrenergic receptor, β2-AR. Activates adenylate cyclase through G proteins. Binds epinephrine with 30x greater affinity than norepenephrine. Functions as an ATP-independent phospholipid flippase (scramblase) (Goren et al. 2014). A parameterized MARTINI program can be used to predict the hinging motions of the protein (Li et al. 2019). The drugs, salmeterol, formoterol and salbutamol, constitute the frontline treatment for asthma and other chronic pulmonary diseases. These drugs activate beta2-AR, and differ significantly in their clinical onset and durations of actions. Membrane lipids facilitate access and binding of the ligands, affecting their molecular recognition and pharmacology (Szlenk et al. 2021). Fullerene and fullerene derivatives affect the local structure of beta2AR, especially the distortion of helix4, but bring about no great changes within the overall structure (Ren et al. 2022).
  Example: β-2-AR of Homo sapiens (P07550) [Animals]
  Substrates: phospholipid
  Protein: ADRB2 (P07550) - Beta-2 adrenergic receptor - Homo sapiens (Human) - 7 TMS - Cell membrane / Multi-pass membrane protein
  Structures: 2R4R, 2R4S, 2RH1, 3D4S, 3KJ6, 3NY8, 3NY9, 3NYA, 3P0G, 3PDS, 3SN6, 4GBR, 4LDE, 4LDL, 4LDO, 4QKX, 5D5A, 5D5B, 5D6L, 5JQH, 5X7D, 6E67, 6KR8, 6MXT, 6N48, 6NI3, 6OBA, 6PRZ, 6PS0, 6PS1, 6PS2, 6PS3, 6PS4, 6PS5, 6PS6

9.A.14.3.6  The serotonin or 5-hydroxytrytamine (5-HT) G protein-coupled receptor, 5HT1B. Wang et al (2013) reported the crystal structures of the human 5-HT1B bound to the agonist antimigraine medications ergotamine and dihydroergotamine. The structures revealed similar binding modes for these ligands, which occupy the orthosteric pocket and an extended binding pocket close to the extracellular loops. The orthosteric pocket is formed by residues conserved in the 5-HT receptor family.
  Example: 5-HT1B of Homo sapiens [Animals]
  Protein: HTR1B (P28222) - 5-hydroxytryptamine receptor 1B - Homo sapiens (Human) - 7 TMS - Cell membrane / Multi-pass membrane protein
  Structures: 4IAQ, 4IAR, 5V54, 6G79, 7C61

9.A.14.3.7  The serotonic or 5-hydroxytrytamine (5-HT) G protein-coupled receptor, 5HT2B. The structure of this receptor bound to ergotamine, the precursor of the hallucinogen, lysergic acid diethylamide, has been determined (Wacker et al., 2013). It reveals differences from those observed for 5-HT1B (9.B.14.3.6).
  Example: 5-HT2B of Homo sapiens [Animals]
  Protein: HTR2B (P41595) - 5-hydroxytryptamine receptor 2B - Homo sapiens (Human) - 7 TMS - Cell membrane / Multi-pass membrane protein
  Structures: 4IB4, 4NC3, 5TUD, 5TVN, 6DRX, 6DRY, 6DRZ, 6DS0

9.A.14.3.8  Adenosine A2a receptor of 412 aas and 7 TMSs. It is a lipid flippase and a water channel (see below). The activity of this receptor is mediated by G proteins which activate adenylyl cyclase. The crystal structure has been solved revealing a continuous water channel (Yuan et al. 2015). Tryptophan-246 in TMS6 forms the gate. Conformational changes in TMSs 6 and 7 produce local changes in the lipid bilayer (Yuan et al. 2015). The protein can function as an ATP-independent phopholipid flippase (scramblase) (Goren et al. 2014). Yuan et al. 2015 found that the conserved W246(6.48) residue in transmembrane helix TM6 performs a key rotamer toggle switch. Agonist binding induces the sidechain of W246(6.48) to fluctuate between two distinct conformations, enabling the diffusion of water molecules from the bulk into the center of the receptor. After passing the W246(6.48) gate, the internal water molecules induce another conserved residue, Y288(7.53), to switch to a distinct rotamer conformation establishing a continuous transmembrane water pathway. Further, structural changes of TM6 and TM7 induce local structural changes of the adjacent lipid bilayer (Yuan et al. 2015). The human A2A adenosine receptor was structurally determined by microcrystal electron diffraction (MicroED) after converting the lipidic cubic phase (LCP) into the sponge phase followed by focused ion-beam milling. Martynowycz et al. 2021 determined the structure of the A2A adenosine receptor to 2.8 Å resolution and resolved an antagonist in its orthosteric ligand-binding site, as well as four cholesterol molecules bound around the receptor. Fusion protein strategies for cryo-EM study of this and other G protein-coupled receptors have been described (Zhang et al. 2022).
  Example: Adenosine receptor A2a of Homo sapiens [Animals]
  Substrates: water, phospholipid
  Protein: ADORA2A (P29274) - Adenosine receptor A2a - Homo sapiens (Human) - 7 TMS - Cell membrane / Multi-pass membrane protein
  Structures: 2YDO, 2YDV, 3EML, 3PWH, 3QAK, 3REY, 3RFM, 3UZA, 3UZC, 3VG9, 3VGA, 4EIY, 4UG2, 4UHR, 5g53, 5iu4, 5IU7, 5IU8, 5IUA, 5IUB, 5JTB, 5K2A, 5K2B, 5K2C, 5K2D, 5MZJ, 5MZP, 5N2R, 5NLX, 5NM2, 5NM4, 5OLG, 5OLH, 5OLO, 5OLV, 5OLZ, 5OM1, 5OM4, 5UIG, 5UVI, 5VRA, 5WF5, 5WF6, 6AQF, 6GDG, 6GT3, 6JZH, 6MH8, 6PS7, 6S0Q, 6ZDR, 6ZDV

9.A.14.3.9  The dopamine receptor D3, DRD3 or D3R of 400 aas. Residues involved in receptor signaling have been identified (Kota et al. 2015), and several agonists are known (Xu et al. 2016). The atomic-level dopamine activation mechanism for transmitting extracellular ligand binding events through transmembrane helices to the cytoplasmic G protein has been elucidated (Weng et al. 2017). In agonist-bound systems, the D3R N-terminus forms a "lid-like" structure and lies flat on the binding site opening, whereas in antagonist-bound systems, the N-terminus exposes the binding cavity. A continuous water pathway is present only in the dopamine-Galphai-bound system. In the inactive D3Rs, water entry is hindered by the hydrophobic layers. It was proposed that upon agonist binding, the "lid-like" conformation of the N-terminus induces a series of molecular switches to increase the volume of the D3R cytoplasmic binding part for G protein association. Water enters the transmembrane region, inducing molecular switches to assist in opening the hydrophobic layers to form a continuous water channel, which is crucial for maintaining a fully active conformation for signal transduction (Weng et al. 2017). S-Deoxyephedrine can move through molecular channels within D3R (Li et al. 2017).
  Example: DRD3 of Homo sapiens [Animals]
  Protein: DRD3 (P35462) - Dopamine receptor D3 - Homo sapiens (Human) - 7 TMS - Cell membrane / Multi-pass membrane protein
  Structures: 3PBL

9.A.14.3.10  Dopamine receptor D2, DRD2, of 443 aas. Residues involved in signaling have been identified (Kota et al. 2015).
  Example: DRD2 of Homo sapiens [Animals]
  Protein: DRD2 (P14416) - Dopamine receptor D2 - Homo sapiens (Human) - 7 TMS - Cell membrane / Multi-pass membrane protein
  Structures: 5AER, 6CM4, 6LUQ, 6VMS

9.A.14.3.11  β1-adrenergic receptor of 477 aas and 7 TMSs. It can serve as an ATP-independent phospholipid flippase (scramblase) (Goren et al. 2014; Chauhan et al. 2016). Active-state structures of the β1-adrenoceptor (β1AR) bound to conformation-specific nanobodies in the presence of agonists of varying efficacy have been solved (Warne et al. 2019). Comparison with inactive-state structures of β1AR bound to the identical ligands showed a 24 to 42% reduction in the volume of the orthosteric binding site. Potential hydrogen bonds were also shorter, and there was up to a 30% increase in the number of atomic contacts between the receptor and ligand. This explains the increase in agonist affinity of GPCRs in the active state for a wide range of structurally distinct agonists (Warne et al. 2019).
  Example: β1-adrenergic receptor of Homo sapiens
  Substrates: phospholipid
  Protein: ADRB1 (P08588) - Beta-1 adrenergic receptor - Homo sapiens (Human) - 7 TMS - Cell membrane / Multi-pass membrane protein
  Structures: 2LSQ

9.A.14.3.12  Serotonin receptor, Cg5-HTR-1, of 382 aas. It mediates immune responses in the oyster (Jia et al. 2018).
  Example: Cg5-HTR-1 of Crassostrea gigas
  Protein: XP_019923792.1 - PREDICTED: 5-hydroxytryptamine receptor 4 - Crassostrea gigas - 7 TMS

9.A.14.3.13  The B96Bom octopamine receptor of 479 aas and 7 TMSs in a 5 + 2 TMS arrangement. The N-terminus of B96Bom, is N-myristoylated and translocated across the membrane (Utsumi et al. 2005).
  Example: B96Bom receptor of Bombyx mori
  Protein: Q75Q62 - Octopamine receptor - Bombyx mori (Silk moth) - 7 TMS

9.A.14.3.14  5-hydroxytryptamine receptor 1A, 5HTR1a, of 422 aas and 7 TMSs. G-protein coupled receptor for 5-hydroxytryptamine (serotonin) also functions as a receptor for various drugs and psychoactive substances (Harrington et al. 1994). Ligand binding causes a conformation change that triggers signaling via guanine nucleotide-binding proteins (G proteins) and modulates the activity of down-stream effectors, such as adenylate cyclase (Gadgaard and Jensen 2020).
  Example: 5HTR1a of Homo sapiens
  Substrates: inorganic cation
  Protein: HTR1A (P08908) - 5-hydroxytryptamine receptor 1A - Homo sapiens (Human) - 7 TMS - Cell membrane / Multi-pass membrane protein

9.A.14.3.15  5-hydroxytryptamine receptor-like protein of 540 aas and 7 TMSs in a 1 + 4 + 2 TMS arrangement.
  Example: Receptor of Biomphalaria glabrata
  Protein: XP_013085881.1 - PREDICTED: 5-hydroxytryptamine receptor-like - Biomphalaria glabrata - 6 TMS

9.A.14.3.16  The α2A adrenergic receptor in Family A GPCR; of 465 aas and 7 TMSs (Hilger et al. 2020).
  Example: Alpha2 AR of Homo sapiens
  Protein: ADRA2A (P08913) - Alpha-2A adrenergic receptor - Homo sapiens (Human) - 7 TMS - Cell membrane / Multi-pass membrane protein
  Structures: 1HLL, 1HO9, 1HOD, 1HOF, 6K42, 6KUX, 6KUY

9.A.14.3.17  G-protein coupled receptor for 5-hydroxytryptamine (serotonin), 5-HTR2A of 471 aas and 7 TMSs (Cussac et al. 2008, Knauer et al. 2009). It also functions as a receptor for various drugs and psychoactive substances, including mescaline, psilocybin, 1-(2,5-dimethoxy-4-iodophenyl)-2-aminopropane (DOI) and lysergic acid diethylamide (LSD) (Wacker et al. 2017). Ligand binding causes a conformation change that triggers signaling via guanine nucleotide-binding proteins (G proteins) and modulates the activity of down-stream effectors. Beta-arrestin family members inhibit signaling via G proteins and mediate activation of alternative signaling pathways. Signaling activates phospholipase C and a phosphatidylinositol-calcium second messenger system that modulates the activity of phosphatidylinositol 3-kinase and promotes the release of Ca2+ ions from intracellular stores. It affects neural activity, perception, cognition and mood (González-Maeso et al. 2008), and plays a role in the regulation of behavior, while acting as a receptor for human JC polyomavirus/JCPyV (Assetta et al. 2013). Additionally, 5-HT stimulates PLC/IP3 receptor signals via the 5-HT2A receptor, and the tmAC/PKA/CatSper channel signals via the 5-HT4 receptor. After sAC and PKA are activated by these stimulations, sperm hyperactivation is enhanced (Sakamoto et al. 2021). Lee et al. 2023 identified an activation switch" motif common to all aminergic receptors. This motif includes the middle subsegments of TMSs 3, 5, and 6 and integrates both the PIF motif and Trp.
  Example: 5-HT2A receptor of Homo sapiens
  Protein: HTR2A (P28223) - 5-hydroxytryptamine receptor 2A - Homo sapiens (Human) - 7 TMS - Cell membrane / Multi-pass membrane protein